1-Deoxy-D-altro-heptulose 7-phosphate (cpd02670) in ModelSEED biochemistry

formula C7H13O9P, charge -2, mass 273.0; SMILES CC(=O)[C@@H](O)[C@H](O)[C@H](O)[C@H](O)COP(=O)([O-])[O-]; InChIKey QIIZYFWCULOBMW-GBNDHIKLSA-L

Synonyms: 1-deoxy-7-O-phosphonato-D-altro-hept-2-ulose; 1-deoxy-D-altro-heptulose 7-phosphate dianion; 1-deoxy-D-altro-heptulose-7-phosphate

KEGG C04359; MetaCyc 1-DEOXY-D-ALTRO-HEPTULOSE-7-PHOSPHATE; ChEBI 57764

Formed in:
- ribose-5-phosphate + ACTN <=> Acetaldehyde + 1-Deoxy-D-altro-heptulose 7-phosphate (rxn01687, EC 2.2.1.4)
- (R)-Acetoin + alpha-D-Ribose 5-phosphate <=> Acetaldehyde + 1-Deoxy-D-altro-heptulose 7-phosphate (rxn15320, EC 2.2.1.4)